Scn1a (MGI:MGI:98246)
Organism: Mus musculus
Type: Gene Ontology causal activity model

Annotated activities:
- Scn1a acts causally upstream of or within sodium ion transport (occurs in Purkinje cell; occurs in cerebellum Purkinje cell layer) [PMID 17928448]
- Scn1a acts causally upstream of or within neuronal action potential (occurs in bipolar neuron; occurs in hippocampus) [PMID 16921370]
- Scn1a acts causally upstream of or within neuromuscular process controlling posture [PMID 16921370]
- Scn1a acts causally upstream of or within neuronal action potential (occurs in cerebellum Purkinje cell layer; occurs in Purkinje cell) [PMID 17928448]
- Scn1a acts causally upstream of or within sodium ion transport (occurs in GABAergic neuron; occurs in hippocampus) [PMID 16921370]
- Scn1a acts causally upstream of or within action potential (occurs in cerebellum Purkinje cell layer; occurs in Purkinje cell) [PMID 17928448]
- Scn1a acts causally upstream of or within neuronal action potential (occurs in GABAergic neuron; occurs in hippocampus) [PMID 16921370]
- Scn1a acts causally upstream of or within sodium ion transport (occurs in hippocampus; occurs in bipolar neuron) [PMID 16921370]
- Scn1a acts causally upstream of or within neuronal action potential propagation [PMID 17322896]
- Scn1a acts causally upstream of or within adult walking behavior [PMID 17928448]
- Scn1a acts causally upstream of or within regulation of membrane potential (occurs in cerebellum Purkinje cell layer) [PMID 17928448]
- Scn1a has voltage-gated sodium channel activity; occurs in bipolar neuron; occurs in hippocampus [PMID 16921370]
- Scn1a has voltage-gated sodium channel activity; occurs in GABAergic neuron; occurs in hippocampus [PMID 16921370]
Other statements:
- Scn1a (located in T-tubule (part of cardiac muscle cell; part of ventricle cardiac muscle)) [PMID 15746173]
- Scn1a (located in axon (part of Purkinje cell; part of cerebellum Purkinje cell layer)) [PMID 17928448]
- Scn1a (located in axon (part of Purkinje cell; part of cerebellum)) [PMID 17537961]
- Scn1a (located in axon (part of cerebellum; part of basket cell)) [PMID 17537961]
- Scn1a (located in axon (part of hippocampus; part of interneuron)) [PMID 17537961]
- Scn1a (located in axon initial segment (part of neocortex; part of interneuron)) [PMID 17537961]
- Scn1a (located in intercalated disc (part of cardiac muscle cell; part of ventricle cardiac muscle)) [PMID 15746173]
- Scn1a (located in membrane) [PMID 17537961]
- Scn1a (located in neuronal cell body (part of cerebellum Purkinje cell layer; part of Purkinje cell)) [PMID 17928448]
- Scn1a (located in neuronal cell body (part of hippocampus; part of interneuron)) [PMID 17537961]
- Scn1a (located in node of Ranvier (part of cerebellum white matter)) [PMID 17537961]
- Scn1a (located in node of Ranvier (part of corpus callosum)) [PMID 17537961]
- Scn1a (part of sodium channel complex (located in cardiac muscle cell (part of ventricle cardiac muscle))) [PMID 15272007]